EIF3H
Organism: Homo sapiens
Identifier: O15372
Protein name: Eukaryotic translation initiation factor 3 subunit H

Regulation collected from pathway and interaction resources:
Signalling regulators without a cited paper, each activates EIF3H: EIF5, MLST8, MTOR, RPTOR [Wang]
Binding partners, no direction known: ABI3 [HPRD, HuRI, IntAct, SPIKE; PMID 16189514, 19060904, 32296183]; CCDC85B [HPRD, SPIKE; PMID 16189514]; DISC1 [HINT, HPRD, IntAct, Lit-BM-17, SPIKE; PMID 12812986, 31413325, 17043677, 17145710]; EIF3A [HINT, IntAct, SPIKE, Wang; PMID 17353931, 19615732, 23623729, 32680882, 32883864, 33289941, 33961781, 35489072, 37802027, 38287194, 38641729, 17145710]; EIF3B [HINT, IntAct, Wang; PMID 18599441, 18628297, 19615732, 33961781, 35271311]; EIF3C [HINT, Wang; PMID 19615732, 23623729, 32680882, 32883864, 33289941, 33961781, 35489072, 37802027, 38287194, 38641729]; EIF3D [HINT, InnateDB, Wang; PMID 19615732, 23623729, 33961781, 18628297]; EIF3E [HINT, Wang; PMID 19615732, 23623729, 33961781]; EIF3F [DIP, HINT, IntAct, Wang; PMID 18599441, 23623729, 19615732, 25171412, 32680882, 32883864, 33289941, 33961781, 35489072, 37802027, 38287194, 38641729]; EIF3G [HINT, HPRD, Lit-BM-17, SPIKE, Wang; PMID 19615732, 33961781, 35271311, 9822659, 26186194, 16189514]; EIF3I [HINT, Wang; PMID 19615732, 33961781, 35271311]; EIF3J [HINT, Wang; PMID 19615732, 23623729]; EIF3K [HINT, HPRD, Wang; PMID 19615732, 23623729, 32680882, 32883864, 33289941, 33961781, 35271311, 35489072, 37802027, 38641729, 14519125]; EIF3L [HINT, Wang; PMID 19615732, 23623729, 32680882, 32883864, 33289941, 33961781, 35489072, 37802027, 38641729]; EIF3M [DIP, HINT, IntAct, Wang; PMID 18599441, 23623729, 19615732, 25171412, 32680882, 32883864, 33289941, 33961781, 35271311, 35489072, 37802027, 38287194, 38641729]; EIF4A2 [HINT, SPIKE; PMID 17353931, 19615732]

Intercellular roles and location: intracellular